Organism: Mus musculus
Source: PhosphoSitePlus regulatory sites

Modified sites with a known effect (7):
- Y176 phosphorylation: GVDMPDDyEDENLYE | function: molecular association, regulation; intracellular localization | protein binding: GRB2 (induced); BLNK (induced); VAV1 (induced) | PMID 11859098
- Y182 phosphorylation: DYEDENLyEGLNLDD | domain ITAM | function: activity, induced; molecular association, regulation; phosphorylation | process: cell differentiation, altered; signaling pathway regulation | protein binding: Syk (induced) | note: Ca(2+) signaling | PMID 11859098; 11909947; 17163454; 9531288
- S191 phosphorylation: GLNLDDCsMYEDISR | domain ITAM | function: phosphorylation | process: signaling pathway regulation | note: modulates T cell independent type II Ag response; phosphorylation at this site inhibits in vivo phosphorylation of tyrosine in Ig alpha | PMID 21841126
- Y193 phosphorylation: NLDDCSMyEDISRGL | domain ITAM | function: activity, induced; molecular association, regulation; phosphorylation | process: cell differentiation, altered; signaling pathway regulation | protein binding: Syk (induced) | note: Ca(2+) signaling | PMID 11859098; 11909947; 17163454; 9531288
- S197 phosphorylation: CSMYEDIsRGLQGTY | domain ITAM | function: activity, inhibited; phosphorylation | process: signaling pathway regulation | note: negatively regulates B-cell antigen receptor signaling;  modulates T cell independent type II Ag response; phosphorylation at this site inhibits in vivo phosphorylation of tyrosine in Ig alpha | PMID 20940318; 21841126
- T203 phosphorylation: ISRGLQGtYQDVGNL | function: phosphorylation | process: signaling pathway regulation | note: modulates T cell independent type II Ag response; phosphorylation at this site inhibits in vivo phosphorylation of tyrosine in Ig alpha | PMID 21841126
- Y204 phosphorylation: SRGLQGTyQDVGNLH | function: activity, induced; molecular association, regulation; intracellular localization | process: cell differentiation, altered; signaling pathway regulation; cell growth, altered | protein binding: GRB2 (induced); BLNK (induced); VAV1 (induced) | note: Ca(2+) signaling; promotes B cell activation, proliferation and differentiation. | PMID 11449366; 11859098; 11909947; 16860757; 17163454

Protein: Cd79a (CD79A antigen (immunoglobulin-associated alpha))
Protein type: Immunoglobulin superfamily; Membrane protein, integral
UniProt: P11911
